(3-aminopropyl)(n-butyl)phosphinic acid
Rattus norvegicus, Comparative Toxicogenomics Database, MeSH C079148

Interactions in context:
- HOMER1 mRNA modified form results in decreased susceptibility to (3-aminopropyl)(n-butyl)phosphinic acid (PMID 17540011)

Effects on cell and tissue processes:
- (3-aminopropyl)(n-butyl)phosphinic acid inhibits the reaction [Baclofen inhibits the reaction [Excitatory Amino Acid Agents affects excitatory postsynaptic potential]], in Supraoptic Nucleus (PMID 8871228)
